para-(Dimethylamino)azobenzene
KEGG compound C03764
Also called: N,N-Dimethyl-4-(phenylazo)benzenamine; Dimethyl yellow; Methyl yellow; 4-(Dimethylamino)phenylazobenzene

[Properties]
- Formula: C14H15N3
- Exact mass: 225.1266
- Mol weight: 225.29

[Reactions]
- para-(Dimethylamino)azobenzene + NADP+ + H2O <=> 4-(Dimethylamino)phenylazoxybenzene + NADPH + H+ (R04303, EC 1.7.1.11)
- N,N-Dimethyl-1,4-phenylenediamine + Aniline + 2 NADP+ <=> para-(Dimethylamino)azobenzene + 2 NADPH + 2 H+ (R05711, EC 1.7.1.6)

[Cross-references]
- CAS: 60-11-7
- PubChem: 6520
- ChEBI: 17903
- J-GLOBAL: J1.922D
